Pathway figure: Generation of enolates and reaction pathway
Paper: Three-Component Coupling Reactions of Arynes for the Synthesis of Benzofurans and Coumarins. Eito Yoshioka, et al. Molecules. 2014 Jan;19(1):863-880. PMC6271845, SF4
